Sphingoid base
KEGG compound C23162

Properties
* Formula: C3H8NO2R

Reactions
* Sphingoid base 1-phosphate + H2O <=> Sphingoid base + Orthophosphate (R13685, EC 3.1.3.114)

Comment
* Generic compound in reaction hierarchy
* R = long-chain fatty acyl

Cross-references
* PubChem: 528799012
